2'-Deoxymugineic acid (cpd11172) in ModelSEED biochemistry

formula C12H18N2O7, charge -2, mass 302.0; SMILES O=C([O-])[C@H](CCN1CC[C@H]1C(=O)[O-])[NH2+]CC[C@H](O)C(=O)[O-]; InChIKey CUZKLRTTYZOCSD-CIUDSAMLSA-L

Synonyms: (2S)-1-[(3S)-3-carboxylato-3-{[(3S)-3-carboxylato-3-hydroxypropyl]ammonio}propyl]azetidinium-2-carboxylate; 1-azetidinebutanoic acid; 2'-deoxymugineate

KEGG C15485; MetaCyc CPD-7227; ChEBI 58487

Formed in:
- NADH + H+ + 3''-Deamino-3''-oxonicotianamine => NAD + 2'-Deoxymugineic acid (rxn04939, EC 1.1.1.285)
- NADPH + H+ + 3''-Deamino-3''-oxonicotianamine => NADP + 2'-Deoxymugineic acid (rxn04940, EC 1.1.1.285)
- NADP + 3 H+ + 3''-Deamino-3''-oxonicotianamine <=> NADPH + 2'-Deoxymugineic acid (rxn38998, EC 1.1.1.285)
- NAD + 3 H+ + 3''-Deamino-3''-oxonicotianamine <=> NADH + 2'-Deoxymugineic acid (rxn38999, EC 1.1.1.285)
- Avenic acid A => H2O + H+ + 2'-Deoxymugineic acid (rxn45685, EC 4.3.99.-)
Consumed in:
- O2 + 2-Oxoglutarate + 2'-Deoxymugineic acid => CO2 + Succinate + Mugineic acid (rxn04966, EC 1.14.11.24)
- O2 + 2-Oxoglutarate + 2'-Deoxymugineic acid => CO2 + Succinate + 3-Epihydroxy-2'-deoxymugineic acid (rxn04968, EC 1.14.11.25)
- 2'-Deoxymugineic acid + NAD-P-OR-NOP <=> H+ + 3''-Deamino-3''-oxonicotianamine + NADH-P-OR-NOP (rxn16884, EC 1.1.1.285)